A KEGG module

Required orthologs, block by block:
(1) two-component system, OmpR family, sensor histidine kinase VanS (vanSC, vanSE, K18350)
(2) two-component system, OmpR family, response regulator VanR (vanRC, vanRE, K18349)
(3) serine/alanine racemase (vanT, K18348)
(4) D-alanine---D-serine ligase (vanC, vanE, K18856)
(5) zinc D-Ala-D-Ala dipeptidase/carboxypeptidase (vanXY, K18866)

Logical definition:
K18350 K18349 K18348 K18856 K18866

Organisms with the complete set:
- 10 genomes: Bacteria 10
- Including Enterococcus casseliflavus, Clostridium sp. BNL1100, Oscillibacter valericigenes, Herbinix luporum, Qiania dongpingensis, Aminipila butyrica

This module is Vancomycin resistance, D-Ala-D-Ser type.
KEGG module M00652
Class: Signature modules > Gene set > Drug resistance

Pathways:
- Vancomycin resistance (map01502)
- Two-component system (map02020)

References:
- Arias CA et al. Serine and alanine racemase activities of VanT: a protein necessary for vancomycin resistance in Enterococcus gallinarum BM4174. Microbiology 146 ( Pt 7):1727-34 (2000) doi:10.1099/00221287-146-7-1727
- Chancey ST et al. Acquired inducible antimicrobial resistance in Gram-positive bacteria. Future Microbiol 7:959-78 (2012) doi:10.2217/fmb.12.63
